rosavin
Mus musculus, Comparative Toxicogenomics Database, MeSH C529148

Effects on cell and tissue processes:
- rosavin results in increased apoptotic process, in Spleen, T-Lymphocytes, Cells, Cultured (PMID 28189478)
